Organism: Pseudomonas putida (strain ATCC 700007 / DSM 6899 / JCM 31910 / BCRC 17059 / LMG 24140 / F1)

Member: 8-amino-7-oxononanoate synthase, gene bioF (Pput_0389), UniProt A5VXF2, EC 2.3.1.47
  6-carboxyhexanoyl-[ACP] + L-alanine + H(+) = (8S)-8-amino-7-oxononanoate + holo-[ACP] + CO2 [RHEA:42288]
  Cofactors: pyridoxal 5'-phosphate
  Evidence for the pathway: by sequence model

Sub-pathway: biotin from 7,8-diaminononanoate
Step 2 of 2: Biotin synthase, gene bioB (Pput_0388), UniProt A5VXF1, EC 2.8.1.6
  (4R,5S)-dethiobiotin + (sulfur carrier)-SH + 2 reduced [2Fe-2S]-[ferredoxin] + 2 S-adenosyl-L-methionine = (sulfur carrier)-H + biotin + 2 5'-deoxyadenosine + 2 L-methionine + 2 oxidized [2Fe-2S]-[ferredoxin] [RHEA:22060]
  Cofactors: [4Fe-4S] cluster, [2Fe-2S] cluster
  Evidence for the pathway: by sequence model

Pathway: biotin biosynthesis (cofactor biosynthesis) in Pseudomonas putida (strain ATCC 700007 / DSM 6899 / JCM 31910 / BCRC 17059 / LMG 24140 / F1).
